Organism: Homo sapiens
EC: 3.1.3.25
Location: Cytoplasmic
General function: Involved in inositol or phosphatidylinositol phosphatase activity
Specific function: Can use myo-inositol monophosphates, scylloinositol 1,4-diphosphate, glucose-1-phosphate, beta-glycerophosphate, and 2'-AMP as substrates. Has been implicated as the pharmacological target for lithium Li(+) action in brain.
Domains: Inositol_P (PF00459)

Reactions
Myo-inositol phosphate + Water = myo-Inositol + Phosphate (experimental data)
reaction R01185 (experimental data)
reaction R01186 (experimental data)
reaction R01187 (experimental data)

Pathways
Inositol phosphate metabolism (map00562); myo-inositol biosynthesis; Phosphatidylinositol signaling system (map04070)

Associated metabolites
Magnesium; Lithium (PMID 16841073, 17068342, 17251911); myo-Inositol; myo-Inositol 1-phosphate; D-myo-Inositol 4-phosphate; Phosphate; Water; myo-Inositol 6-phosphate; D-myo-Inositol 3-phosphate

Gene Ontology
Biological process: inositol phosphate dephosphorylation; inositol biosynthetic process; phosphatidylinositol phosphorylation; signal transduction
Cellular component: cytoplasm
Function: inositol or phosphatidylinositol phosphatase activity; hydrolase activity, acting on ester bonds; catalytic activity; hydrolase activity; phosphoric ester hydrolase activity; phosphatase activity
Molecular function: inositol monophosphate 4-phosphatase activity; inositol monophosphate 3-phosphatase activity; inositol monophosphate 1-phosphatase activity; metal ion binding

References
PMID 15489334, PMID 17068342, PMID 9322233, PMID 10822345, PMID 15504365, PMID 17340635

Protein: Inositol monophosphatase 2 (gene IMPA2, UniProt O14732, HMDBP01118, locus 18p11.2); also called IMP 2, IMPase 2, Inositol-1(or 4)-monophosphatase 2, Myo-inositol monophosphatase A2